Uridine Diphosphate
Sus scrofa, Comparative Toxicogenomics Database, MeSH D014530

Effects on cell and tissue processes:
- [deoxynivalenol affects regulation of cellular metabolic process] which results in increased abundance of Uridine Diphosphate, in Intestinal Mucosa, Cell Line (PMID 35307453)
